SPRY1: pathway-derived functional interactions
Reactome functional interaction network. Organism: Homo sapiens.

- SPRY1 acts on [activation] PTPRC.
- SPRY1 acts on [catalysis, same complex, shared input] RPS27A, UBA52, UBB, UBC.
- SPRY1 inhibits (-) [inhibition] HRAS.
- SPRY1 inhibits (-) and is acted on by [activation, catalysis, inhibition, same complex, shared input] EGF.
- SPRY1 inhibits (-) and is acted on by [activation, inhibition] CSK, GRB2, JAK2, SHC1.
- SPRY1 inhibits (-) and is acted on by [catalysis, inhibition, same complex, shared input] CBL.
- SPRY1 is acted on by [catalysis, same complex, shared input] AREG, BTC, EGFR, EPGN, EREG, HBEGF, TGFA.
- SPRY1 is acted on by [catalysis] ERBB2, ERBB4.
- SPRY1 is functionally linked, without direction, to [same complex, shared input] EPN1, EPS15, EPS15L1, HGS, SH3GL2, SH3KBP1, STAM, STAM2.